UDP-N-acetyl-D-glucosamine + Thomsen-Friedenreich antigen <=> UDP + G00025
KEGG reaction R05912

[Equation]
UDP-N-acetyl-D-glucosamine + Thomsen-Friedenreich antigen <=> UDP + G00025

[Pathways]
  Mucin type O-glycan biosynthesis (map00512)
  Metabolic pathways (map01100)

[Modules]
  O-glycan biosynthesis, mucin type core (M00056)

[Enzymes]
  beta-1,3-galactosyl-O-glycosyl-glycoprotein beta-1,6-N-acetylglucosaminyltransferase (EC 2.4.1.102)

[Orthologs]
  beta-1,3-galactosyl-O-glycosyl-glycoprotein beta-1,6-N-acetylglucosaminyltransferase (GCNT1, K00727): human GCNT1
  N-acetylglucosaminyltransferase 3, mucin type (GCNT3, K09662): human GCNT3
  beta-1,6-N-acetylglucosaminyltransferase 4 (GCNT4, K09663): human GCNT4

[Comment]
  Same as: R04575

[Cross-references]
  RHEA: 56215 56219
